N-Acetyl-beta-D-glucosaminyl-1,3-beta-D-galactosyl-1,4-N-acetyl-D- glucosaminyl-R (cpd02975) in ModelSEED biochemistry

formula C22H37N2O16R, charge 0, mass 586.0; SMILES *O[C@@H]1O[C@H](CO)[C@@H](O[C@@H]2O[C@H](CO)[C@H](O)[C@H](O[C@@H]3O[C@H](CO)[C@@H](O)[C@H](O)[C@H]3NC(C)=O)[C@H]2O)[C@H](O)[C@H]1NC(C)=O

Synonyms: N-Acetyl-beta-D-glucosaminyl-(1->3)-beta-D-galactosyl-(1->4)-N- acetyl-D-glucosaminyl-R; N-Acetyl-beta-D-glucosaminyl-(1->3)-beta-D-galactosyl-(1->4)-N-acetyl-D-glucosaminyl-R; N-Acetyl-beta-D-glucosaminyl-1,3-beta-D-galactosyl-1,4-N-acetyl-D-glucosaminyl-R; an N-acetyl-beta-D-glucosaminyl-(1->3)-beta-D-galactosyl-(1->4)-N-acetyl-beta-D-glucosaminyl derivative

KEGG C04890; ChEBI 134090

Formed in:
- UDP-N-acetylglucosamine + beta-D-Galactosyl-1,4-N-acetyl-D-glucosaminyl-R <=> UDP + H+ + N-Acetyl-beta-D-glucosaminyl-1,3-beta-D-galactosyl-1,4-N-acetyl-D- glucosaminyl-R (rxn06242, EC 2.4.1.149)
- UDP-N-acetylglucosamine + beta-D-Galactosyl-1,4-N-acetyl-D-glucosaminyl-glycoprotein <=> UDP + H+ + N-Acetyl-beta-D-glucosaminyl-1,3-beta-D-galactosyl-1,4-N-acetyl-D- glucosaminyl-R (rxn48903)